Participants:
- octanoate (inside): CHEBI:25646; formula C8H15O2, charge -1; SMILES CCCCCCCC(=O)[O-]
- octanoate (outside): CHEBI:25646; formula C8H15O2, charge -1; SMILES CCCCCCCC(=O)[O-]
Reaction SMILES (left to right): CCCCCCCC(=O)[O-]>>CCCCCCCC(=O)[O-]
Status: approved, transport across a membrane, chemically balanced.

These participants make up RHEA:29759: octanoate(in) = octanoate(out)
Cross-references: EcoCyc TRANS-RXN0-272; MetaCyc TRANS-RXN0-272
Specific form of: a fatty acid(in) = a fatty acid(out) (RHEA:38879)
